ccn6 (ZFIN:ZDB-GENE-041001-86)
Organism: Danio rerio
Type: Gene Ontology causal activity model

Annotated activities:
- ccn6 acts causally upstream of or within cartilage development [mutant phenotype: PMID 17823661]
- ccn6 acts causally upstream of or within negative regulation of BMP signaling pathway [genetic interaction: PMID 17823661]
- ccn6 acts causally upstream of or within negative regulation of Wnt signaling pathway [genetic interaction: PMID 17823661]
- ccn6 acts causally upstream of or within dorsal/ventral pattern formation [mutant phenotype: PMID 17823661]
- ccn6 acts causally upstream of or within BMP signaling pathway [genetic interaction: PMID 17823661]
- ccn6 has protein binding [physical interaction: PMID 17823661]